Pathway figure: Summary of MEMO1′s role in a variety of signaling pathways, including the: (A) ERBB-family, (B) FGFR-family, (C) IGF1R-family, (D) estrogen receptor and (E) PDGFR and S1P/S1PR families
Paper: Finding MEMO—Emerging Evidence for MEMO1′s Function in Development and Disease. Michaela D. Schotanus, et al. Genes (Basel). 2020 Nov;11(11):1316. PMC7694686, F1
Automatic matches of the figure's words to Homo sapiens gene names (unchecked): IGF1R, MEMO1, SRC, RHOA, GSK3B, APC, CLASP2

Caption: Summary of MEMO1′s role in a variety of signaling pathways, including the: (A) ERBB-family, (B) FGFR-family, (C) IGF1R-family, (D) estrogen receptor and (E) PDGFR and S1P/S1PR families. References are noted for each study corresponding to the depicted pathway. The pathways shaded in yellow are non-receptor tyrosine kinase signaling pathways, although it is important to note that they are intimately linked to RTK pathways. This is noted for two references in C and D by the *, which were also shown to incorporate the ERBB receptor but is not depicted here.
